Type: protein
Organism: Homo sapiens

Curated causal relations that act on it:
SMAD7 (SMAD family member 7) up-regulates [this protein] by binding.
  Evidence (PMID 10757800; Homo sapiens): [this protein] recruits smad7 to the activated type i receptor and forms a complex

Regulated entity: STRAP
Identifier: Q9Y3F4
Protein name: Serine-threonine kinase receptor-associated protein